Estriol
KEGG compound C05141
Also called: 1,3,5(10)-Estratriene-3,16-alpha,17beta-triol

[Properties]
- Formula: C18H24O3
- Exact mass: 288.1725
- Mol weight: 288.38

[Reactions]
- Estradiol-17beta + H+ + Oxygen + NADPH <=> Estriol + NADP+ + H2O (R03089, EC 1.14.14.1)
- Estriol + NAD+ <=> 16alpha-Hydroxyestrone + NADH + H+ (R04681, EC 1.1.1.62)
- Estriol + NADP+ <=> 16alpha-Hydroxyestrone + NADPH + H+ (R04682, EC 1.1.1.62)
- UDP-glucuronate + Estriol <=> UDP + 16-Glucuronide-estriol (R04683, EC 2.4.1.17)

[Pathways]
- Steroid hormone biosynthesis (map00140)
- Metabolic pathways (map01100)
- Progesterone, androgen and estrogen receptor agonists/antagonists (map07226)

[Classification]
- Compounds with biological roles > Steroids > 18-Carbon atoms > Estrane derivatives
- Compounds with biological roles > Hormones and transmitters > Steroid hormones > Estrogens
- Lipids > ST  Sterol lipids > ST02 Steroids > ST0201 C18 steroids (estrogens) and derivatives

[Comment]
- Same as: D00185

[Cross-references]
- CAS: 50-27-1
- PubChem: 7560
- ChEBI: 27974
- LIPIDMAPS: LMST02010003
- PDB-CCD: ESL[PDBj]
- J-GLOBAL: J4.099A
